Carotenoid biosynthesis

ModelSEED model template for Gram-negative bacteria, version 7. Each reaction is followed by the functional roles that bring it into a model.

2 Geranylgeranyl diphosphate => PPi + H+ + Prephytoene diphosphate (rxn01489; conditional)
  requires: Phytoene synthase (EC 2.5.1.32)
Prephytoene diphosphate => PPi + H+ + 15-cis-Phytoene (rxn02945; conditional)
  requires: Phytoene synthase (EC 2.5.1.32)
7,9,7',9'-Tetra-cis-lycopene <=> Lycopene (rxn07343; conditional)
  requires: Carotenoid cis-trans isomerase
Lycopene <=> gamma-Carotene (rxn03646; conditional)
  requires: Lycopene cyclase AND lycopene beta-cyclase (EC 5.5.1.19)
H2O + gamma-Carotene <=> 1'-Hydroxy-gamma-carotene (rxn07347; conditional)
S-Adenosyl-L-methionine + 3,4-Dehydrorhodopin <=> S-Adenosyl-homocysteine + H+ + Anhydrorhodovibrin (rxn07352; conditional)
H2O + Anhydrorhodovibrin <=> Rhodovibrin (rxn07353; conditional)
S-Adenosyl-L-methionine + Hydroxyspirilloxanthin <=> S-Adenosyl-homocysteine + H+ + Spirilloxanthin (rxn07355; conditional)
O2 + Spirilloxanthin => H2O + 2-Ketospirilloxanthin (rxn07356; conditional)
O2 + 2-Ketospirilloxanthin => H2O + 2,2'-Diketospirilloxanthin (rxn07357; conditional)
H2O + Neurosporene <=> Chloroxanthin (rxn07363; conditional)
S-Adenosyl-L-methionine + Demethylspheroidene <=> S-Adenosyl-homocysteine + H+ + Spheroidene (rxn07366; conditional)
H2O + Spheroidene <=> Hydroxyspheroidene (rxn07367; conditional)
O2 + Hydroxyspheroidene => H2O + Hydroxyspheroidenone (rxn07369; conditional)
H2O + Spheroidenone <=> Hydroxyspheroidenone (rxn07370; conditional)
H2O + Chlorobactene <=> Hydroxychlorobactene (rxn07374; conditional)
Dehydrosqualene => 6 H+ + 4,4'-Diaponeurosporene (rxn07468; conditional)
  requires: Dehydrosqualene desaturase (EC 1.14.99.-) (Diapophytoene desaturase) (4,4'-diapophytoene desaturase)
R.g.-Keto I <=> Thiothece-474 (rxn07639; gapfilling)
Thiothece-474 <=> Okenone (rxn07640; gapfilling)
Neurosporene <=> beta-Zeacarotene (rxn11625; conditional)
beta-Zeacarotene <=> 7,8-Dihydro-beta-carotene (rxn07646; conditional)
FADH2 + 4,4'-Diapolycopene => FAD + 4,4'-Diaponeurosporene + H+ (rxn16594; conditional)
  requires: Dehydrosqualene desaturase (EC 1.3.8.2)
NADH + O2 + H+ + Zeaxanthin => H2O + NAD + Antheraxanthin (rxn04755; conditional)
NADH + O2 + H+ + Antheraxanthin => H2O + NAD + Violaxanthin (rxn04756; conditional)
Violaxanthin <=> Neoxanthin (rxn04757; conditional)
Neoxanthin <=> 9'-cis-Neoxanthin (rxn04758; gapfilling)
9'-cis-Neoxanthin <=> 9-cis-Violaxanthin (rxn04760; conditional)
O2 + 9-cis-Violaxanthin => Xanthoxin + C25-Epoxy-apo-aldehyde (rxn04762; conditional)
NAD + Xanthoxin <=> NADH + H+ + Abscisic aldehyde (rxn04763; conditional)
H2O + O2 + Abscisic aldehyde => H2O2 + H+ + (-)-ABA (rxn04766; conditional)
NADPH + O2 + H+ + (-)-ABA => H2O + NADP + 8'-Hydroxyabscisate (rxn04981; conditional)
8'-Hydroxyabscisate <=> Phaseic acid (rxn07407; gapfilling)
Violaxanthin <=> 9-cis-Violaxanthin (rxn04759; gapfilling)
O2 + 9'-cis-Neoxanthin => Xanthoxin + C25-Allenic-apo-aldehyde (rxn04761; conditional)
delta-Carotene <=> alpha-Carotene (rxn04771; conditional)
delta-Carotene <=> Lycopene (rxn04772; conditional)
delta-Carotene <=> epsilon-Carotene (rxn07631; conditional)
L-Ascorbate + Violaxanthin <=> H2O + Dehydroascorbate + Antheraxanthin (rxn04962; conditional)
L-Ascorbate + Antheraxanthin <=> H2O + Dehydroascorbate + Zeaxanthin (rxn04963; conditional)
NADPH + O2 + H+ + Zeaxanthin => H2O + NADP + Antheraxanthin (rxn04978; conditional)
NADPH + O2 + H+ + Antheraxanthin => H2O + NADP + Violaxanthin (rxn04979; conditional)
Violaxanthin <=> Capsorubin (rxn05068; conditional)
Prephytoene diphosphate => PPi + H+ + Phytoene (rxn05031; conditional)
  requires: Phytoene synthase (EC 2.5.1.32)
Antheraxanthin <=> Capsanthin (rxn05069; conditional)
H2O + Lycopene <=> Rhodopin (rxn07350; conditional)
S-Adenosyl-L-methionine + Rhodopin <=> S-Adenosyl-homocysteine + H+ + 3,4-Dihydroanhydrorhodovibrin (rxn07358; conditional)
H2O + 3,4-Dihydroanhydrorhodovibrin <=> 3',4'-Dihydrorhodovibrin (rxn07359; conditional)
S-Adenosyl-L-methionine + 3',4'-Dihydrorhodovibrin <=> S-Adenosyl-homocysteine + H+ + 3,4,3',4'-Tetrahydrospirilloxanthin (rxn07360; conditional)
O2 + Spheroidene => H2O + Spheroidenone (rxn07368; conditional)
2 UDP-glucose + Zeaxanthin <=> 2 UDP + Zeaxanthin diglucoside (rxn07405; conditional)
UDP-glucose + H+ + (-)-ABA <=> UDP + Abscisic acid glucose ester (rxn07406; conditional)
gamma-Carotene <=> beta-Carotene (rxn11574; conditional)